Reaction class: C1b-C1x:O2b+*-*+C1z:C2b-C1z; C1b-C1y:*-C1z:C1b+C2b-C2x+C1x; C1b-C2x:*-*:C1b+C2c-C1y+C2y; C2b-C1x:*-*:C1b+C2c-C1y+C1z; C2b-C1y:*-C1z:C1b+C2c-C1x+C2y; C2b-C1z:*+*-C1y+C1y:C1b+C2c-C1x+C1y; C2c-C1y:*-*:C1a+C1b+C2b-C1a+C1x+C1z; C2c-C1z:*-C1x:C1a+C1a+C2b-C1a+C1a+C1x
KEGG reaction class RC00689 (atom-type changes at the reaction centre, the different atoms and the matched atoms)

[Substrate-product pairs]
* trans,trans-Farnesyl diphosphate / Pentalenene

[Reactions]
* trans,trans-Farnesyl diphosphate <=> Pentalenene + Diphosphate (R02305)

[Pathways]
* Sesquiterpenoid and triterpenoid biosynthesis (rn00909)
* Biosynthesis of various antibiotics (rn00998)
* Metabolic pathways (rn01100)
* Biosynthesis of secondary metabolites (rn01110)

[Orthologs]
* pentalenene synthase [EC:4.2.3.7] (K12250)
